Pathway: lipid IV(A) biosynthesis
Organism: Arabidopsis thaliana (Mouse-ear cress)

Class: Glycolipid biosynthesis

Sub-pathway: lipid IV(A) from (3R)-3-hydroxytetradecanoyl-[acyl-carrier-protein] and UDP-N-acetyl-alpha-D-glucosamine
Step 1 of 6: Probable acyl-[acyl-carrier-protein]--UDP-N-acetylglucosamine O-acyltransferase, mitochondrial, gene LPXA (At4g29540), UniProt Q9SU91, EC 2.3.1.129
  a (3R)-hydroxyacyl-[ACP] + UDP-N-acetyl-alpha-D-glucosamine = a UDP-3-O-[(3R)-3-hydroxyacyl]-N-acetyl-alpha-D-glucosamine + holo-[ACP] [RHEA:67812] PMID:22545860
  Location: Mitochondrion
  Function: Involved in the biosynthesis of lipid A, a phosphorylated glycolipid that in bacteria anchors the lipopolysaccharide to the outer membrane of the cell. Lipid A-like molecules in plants may serve as structural components of the outer membranes of mitochondria and/or chloroplasts, or may be involved in signal transduction or plant defense responses (Potential).
  Evidence for the pathway: experimental (PMID:21709257)
Step 2 of 6: Probable UDP-3-O-acyl-N-acetylglucosamine deacetylase 1, mitochondrial, gene LPXC1 (At1g24793), UniProt F4IAT8, EC 3.5.1.108
  a UDP-3-O-[(3R)-3-hydroxyacyl]-N-acetyl-alpha-D-glucosamine + H2O = a UDP-3-O-[(3R)-3-hydroxyacyl]-alpha-D-glucosamine + acetate [RHEA:67816]
  Cofactors: Zn(2+)
  Location: Mitochondrion
  Evidence for the pathway: experimental (PMID:21709257)
Step 2 of 6: Probable UDP-3-O-acyl-N-acetylglucosamine deacetylase 2, mitochondrial, gene LPXC2 (At1g24880), UniProt P0DKB7, EC 3.5.1.108
  a UDP-3-O-[(3R)-3-hydroxyacyl]-N-acetyl-alpha-D-glucosamine + H2O = a UDP-3-O-[(3R)-3-hydroxyacyl]-alpha-D-glucosamine + acetate [RHEA:67816]
  Cofactors: Zn(2+)
  Location: Mitochondrion
  Evidence for the pathway: experimental (PMID:21709257)
Step 2 of 6: Probable UDP-3-O-acyl-N-acetylglucosamine deacetylase 3, mitochondrial, gene LPXC3 (At1g25054), UniProt P0DKB8, EC 3.5.1.108
  a UDP-3-O-[(3R)-3-hydroxyacyl]-N-acetyl-alpha-D-glucosamine + H2O = a UDP-3-O-[(3R)-3-hydroxyacyl]-alpha-D-glucosamine + acetate [RHEA:67816]
  Cofactors: Zn(2+)
  Location: Mitochondrion
  Function: Involved in the biosynthesis of lipid A, a phosphorylated glycolipid that in bacteria anchors the lipopolysaccharide to the outer membrane of the cell. Lipid A-like molecules in plants may serve as structural components of the outer membranes of mitochondria and/or chloroplasts, or may be involved in signal transduction or plant defense responses (Potential).
  Evidence for the pathway: experimental (PMID:21709257)
Step 2 of 6: Probable UDP-3-O-acyl-N-acetylglucosamine deacetylase 4, mitochondrial, gene LPXC4 (At1g25145), UniProt P0DKB9, EC 3.5.1.108
  a UDP-3-O-[(3R)-3-hydroxyacyl]-N-acetyl-alpha-D-glucosamine + H2O = a UDP-3-O-[(3R)-3-hydroxyacyl]-alpha-D-glucosamine + acetate [RHEA:67816]
  Cofactors: Zn(2+)
  Location: Mitochondrion
  Evidence for the pathway: experimental (PMID:21709257)
Step 2 of 6: Probable UDP-3-O-acyl-N-acetylglucosamine deacetylase 5, mitochondrial, gene LPXC5 (At1g25210), UniProt F4IAW1, EC 3.5.1.108
  a UDP-3-O-[(3R)-3-hydroxyacyl]-N-acetyl-alpha-D-glucosamine + H2O = a UDP-3-O-[(3R)-3-hydroxyacyl]-alpha-D-glucosamine + acetate [RHEA:67816]
  Cofactors: Zn(2+)
  Location: Mitochondrion
  Function: Involved in the biosynthesis of lipid A, a phosphorylated glycolipid that in bacteria anchors the lipopolysaccharide to the outer membrane of the cell. Lipid A-like molecules in plants may serve as structural components of the outer membranes of mitochondria and/or chloroplasts, or may be involved in signal transduction or plant defense responses (Potential).
  Evidence for the pathway: experimental (PMID:21709257)
Step 3 of 6: Probable UDP-3-O-acylglucosamine N-acyltransferase 1, mitochondrial, gene LPXD1 (At4g05210), UniProt F4JGP6, EC 2.3.1.191
  a UDP-3-O-[(3R)-3-hydroxyacyl]-alpha-D-glucosamine + a (3R)-hydroxyacyl-[ACP] = a UDP-2-N,3-O-bis[(3R)-3-hydroxyacyl]-alpha-D-glucosamine + holo-[ACP] + H(+) [RHEA:53836]
  Location: Mitochondrion
  Function: Involved in the biosynthesis of lipid A, a phosphorylated glycolipid that in bacteria anchors the lipopolysaccharide to the outer membrane of the cell. Lipid A-like molecules in plants may serve as structural components of the outer membranes of mitochondria and/or chloroplasts, or may be involved in signal transduction or plant defense responses.
  Evidence for the pathway: experimental (PMID:21709257)
Step 3 of 6: Probable UDP-3-O-acylglucosamine N-acyltransferase 2, mitochondrial, gene LPXD2 (At4g21220), UniProt F4JIP6, EC 2.3.1.-
  a UDP-3-O-[(3R)-3-hydroxyacyl]-alpha-D-glucosamine + a (3R)-hydroxyacyl-[ACP] = a UDP-2-N,3-O-bis[(3R)-3-hydroxyacyl]-alpha-D-glucosamine + holo-[ACP] + H(+) [RHEA:53836]
  Location: Mitochondrion
  Function: Involved in the biosynthesis of lipid A, a phosphorylated glycolipid that in bacteria anchors the lipopolysaccharide to the outer membrane of the cell. Lipid A-like molecules in plants may serve as structural components of the outer membranes of mitochondria and/or chloroplasts, or may be involved in signal transduction or plant defense responses.
  Evidence for the pathway: experimental (PMID:21709257)
Step 5 of 6: Probable lipid-A-disaccharide synthase, mitochondrial, gene LPXB (At2g04560), UniProt F4IF99, EC 2.4.1.182
  a lipid X + a UDP-2-N,3-O-bis[(3R)-3-hydroxyacyl]-alpha-D-glucosamine = a lipid A disaccharide + UDP + H(+) [RHEA:67828]
  Location: Mitochondrion
  Evidence for the pathway: experimental (PMID:21709257)
Step 6 of 6: Probable tetraacyldisaccharide 4'-kinase, mitochondrial, gene LPXK (At3g20480), UniProt Q8LEA0, EC 2.7.1.130
  a lipid A disaccharide + ATP = a lipid IVA + ADP + H(+) [RHEA:67840]
  Location: Mitochondrion
  Function: Involved in the biosynthesis of lipid A, a phosphorylated glycolipid that in bacteria anchors the lipopolysaccharide to the outer membrane of the cell. Transfers the gamma-phosphate of ATP to the 4'-position of a tetraacyldisaccharide 1-phosphate intermediate (termed DS-1-P) to form tetraacyldisaccharide 1,4'-bis-phosphate (lipid IVA). Lipid A-like molecules in plants may serve as structural components of the outer membranes of mitochondria and/or chloroplasts, or may be involved in signal transduction or plant defense responses (Potential).
  Evidence for the pathway: experimental (PMID:21709257)
